Relations of Homo sapiens (alpha-D-mannosyl)5-beta-D-mannosyldiacetylchitobiosyldiphosphodolichol in Recon X, through Pathway Commons
These relations were computed from reaction records, so a cited paper may support only one of the underlying steps.

(alpha-D-mannosyl)5-beta-D-mannosyldiacetylchitobiosyldiphosphodolichol is produced from (alpha-D-mannosyl)4-beta-D-mannosyldiacetylchitobiosyldiphosphodolichol [PMID 11425794]; dolichyl D-mannosyl phosphate [PMID 11425794].
(alpha-D-mannosyl)5-beta-D-mannosyldiacetylchitobiosyldiphosphodolichol is used to produce (alpha-D-mannosyl)6-beta-D-mannosyl-diacetylchitobiosyldiphosphodolichol [PMID 11420690]; dolichyl phosphate(2-) [PMID 11420690].
(alpha-D-mannosyl)5-beta-D-mannosyldiacetylchitobiosyldiphosphodolichol reacts with dolichyl D-mannosyl phosphate [PMID 11420690].